Candidate Homo sapiens genes, from OCR of the figure and alias matching: MLH1, SIL1

Caption: Description of CIMP-H, CIMP-L and non-CIMP tumors. Top section, graphic representation of the colorectum, stratified by location as left or right sides. Bottom section, correlations of each CIMP subgroup with location, CMS subtype, adenoma pathway, mutation status, MLH1 DNA methylation status and gender bias.
Paper: DNA methylation aberrancies delineate clinically distinct subsets of colorectal cancer and provide novel targets for epigenetic therapies. DJ Weisenberger, et al. Oncogene. ;37(5):566-577. PMC7491233, F2
Pathway figure: Description of CIMP-H, CIMP-L and non-CIMP tumors
